Glucocorticoid biosynthesis in Peromyscus leucopus (White-footed mouse)

Class: Steroid biosynthesis

Member: Steroid 17-alpha-hydroxylase/17,20 lyase, gene Cyp17a1, UniProt Q91Z85, EC 1.14.14.19, 1.14.14.32
  a C21-steroid + reduced [NADPH--hemoprotein reductase] + O2 => a 17alpha-hydroxy-C21-steroid + oxidized [NADPH--hemoprotein reductase] + H2O + H(+) [RHEA:65760]
  progesterone + reduced [NADPH--hemoprotein reductase] + O2 => 17alpha-hydroxyprogesterone + oxidized [NADPH--hemoprotein reductase] + H2O + H(+) [RHEA:46308]
  pregnenolone + reduced [NADPH--hemoprotein reductase] + O2 => 17alpha-hydroxypregnenolone + oxidized [NADPH--hemoprotein reductase] + H2O + H(+) [RHEA:50236]
  17alpha-hydroxyprogesterone + reduced [NADPH--hemoprotein reductase] + O2 => androst-4-ene-3,17-dione + acetate + oxidized [NADPH--hemoprotein reductase] + H2O + 2 H(+) [RHEA:14753]
  17alpha-hydroxyprogesterone + reduced [NADPH--hemoprotein reductase] + O2 => 16alpha,17alpha-dihydroxyprogesterone + oxidized [NADPH--hemoprotein reductase] + H2O + H(+) [RHEA:53216]
  16alpha,17alpha-dihydroxyprogesterone + reduced [NADPH--hemoprotein reductase] + O2 => 6beta,16alpha,17alpha-trihydroxyprogesterone + oxidized [NADPH--hemoprotein reductase] + H2O + H(+) [RHEA:53220]
  17alpha-hydroxypregnenolone + reduced [NADPH--hemoprotein reductase] + O2 => 3beta-hydroxyandrost-5-en-17-one + acetate + oxidized [NADPH--hemoprotein reductase] + H2O + 2 H(+) [RHEA:50244]
  16alpha,17alpha-dihydroxypregnenolone + reduced [NADPH--hemoprotein reductase] + O2 => 3beta,16alpha-dihydroxy-androst-5-en-17-one + acetate + oxidized [NADPH--hemoprotein reductase] + H2O + 2 H(+) [RHEA:53224]
  3beta-hydroxyandrost-5-en-17-one + reduced [NADPH--hemoprotein reductase] + O2 => 3beta,16alpha-dihydroxy-androst-5-en-17-one + oxidized [NADPH--hemoprotein reductase] + H2O + H(+) [RHEA:47220]
  androst-4-ene-3,17-dione + reduced [NADPH--hemoprotein reductase] + O2 => 16alpha-hydroxyandrost-4-ene-3,17-dione + oxidized [NADPH--hemoprotein reductase] + H2O + H(+) [RHEA:53228]
  Cofactors: heme
  Regulation: Regulated predominantly by intracellular cAMP levels. The 17,20-lyase activity is stimulated by cytochrome b5, which acts as an allosteric effector increasing the Vmax of the lyase activity.
  Location: Endoplasmic reticulum membrane. Microsome membrane
  Function: A cytochrome P450 monooxygenase involved in corticoid and androgen biosynthesis. Catalyzes 17-alpha hydroxylation of C21 steroids, which is common for both pathways. A second oxidative step, required only for androgen synthesis, involves an acyl-carbon cleavage. The 17-alpha hydroxy intermediates, as part of adrenal glucocorticoids biosynthesis pathway, are precursors of cortisol. Hydroxylates steroid hormones, pregnenolone and progesterone to form 17-alpha hydroxy metabolites, followed by the cleavage of the C17-C20 bond to form C19 steroids, dehydroepiandrosterone (DHEA) and androstenedione. Has 16-alpha hydroxylase activity. Catalyzes 16-alpha hydroxylation of 17-alpha hydroxy pregnenolone, followed by the cleavage of the C17-C20 bond to form 16-alpha-hydroxy DHEA. Also 16-alpha hydroxylates androgens, relevant for estriol synthesis. Mechanistically, uses molecular oxygen inserting one oxygen atom into a substrate, and reducing the second into a water molecule, with two electrons provided by NADPH via cytochrome P450 reductase (CPR; NADPH-ferrihemoprotein reductase).
  Evidence for the pathway: by similarity
